Computational Model of MicroRNA Control of HIF-VEGF Pathway: Insights into the Pathophysiology of Ischemic Vascular Disease and Cancer
Computational Model of MicroRNA Control of HIF-VEGF Pathway: Insights into the Pathophysiology of Ischemic Vascular Disease and Cancer. Chen Zhao, et al. PLoS Comput Biol. 2015 Nov;11(11):e1004612. PMC4654485, F2

HIF-1α is stabilized in hypoxia and the HIF-1 dimer complex transcriptionally induces let-7 production. Mature let-7 represses AGO1 and leads to a global desuppression of VEGF. Model components in the colored backgrounds correspond to the four modules: blue/O2 sensing, pink/VEGF repression by miR-15a, orange/HIF-dependent transcription, green/let-7 biogenesis and targeting. Species whose names end with an N subscript are located inside the nucleus; reactions that point to red signs indicate degradation. The symbols v# refer to the 57 chemical reactions listed in .

Text mining of the figure suggests these Homo sapiens genes: HIF1A, VHL, AGO1, HIF1AN, VEGFA, MTTP
